Siglece (MGI:MGI:1932475)
Organism: Mus musculus
Type: Gene Ontology causal activity model

Annotated activities:
- Siglece acts causally upstream of or within negative regulation of phagocytosis, engulfment (occurs in microglial cell) [PMID 24227736]
- Siglece acts causally upstream of or within negative regulation of inflammatory response [PMID 24227736]
- Siglece acts causally upstream of or within cell adhesion [PMID 11171044]
- Siglece acts causally upstream of or within negative regulation of phagocytosis, engulfment [PMID 24227736]
- Siglece has monosaccharide binding [PMID 15048729]
- Siglece has protein binding; input Ptpn6 [PMID 11171044]
- Siglece has sialic acid binding [PMID 24227736]
Other statements:
- Siglece (located in external side of plasma membrane (part of microglial cell)) [PMID 24227736]
- Siglece (located in membrane) [PMID 11171044]